Organism: Homo sapiens

Receptors in cell-cell communication lists:
1. CASR (Extracellular calcium-sensing receptor): listed by MEBOCOST; metabolite receptor
2. KCNJ4 (Inward rectifier potassium channel 4): listed by MEBOCOST; metabolite channel
3. SLC22A1 (Solute carrier family 22 member 1): listed by MEBOCOST; metabolite transporter
4. SLC22A4 (Solute carrier family 22 member 4): listed by MEBOCOST; metabolite transporter

Ligand: Spermine